Icovamenib (USAN)
KEGG drug D12727

Properties:
  Formula: C31H34N8O3
  Exact mass: 566.2754
  Mol weight: 566.65

Efficacy:
  Antidiabetic, Antineoplastic, Menin-MLL interaction inhibitor

Targets:
  MEN1

Pathways of the targets:
  Transcriptional misregulation in cancer (hsa05202)

Classification:
  Target-based classification of drugs > Not elsewhere classified > Cellular process > Chromatin > MEN1

Comment:
  Beta cell health, antineoplastic, treatment of AML and diabetes

Cross-references:
  CAS: 2448172-22-1
  PubChem: 497621140
